Organism: Bacillus subtilis 168
Source: SubtiWiki

Genes in order:
1. yutD (BSU_32310): unknown
2. yutE (BSU_32300): unknown
3. yutF (BSU_32290): 5'-nucleotidase

Sigma factor: sigA

Operon: yutD to yutF operon
